MNXR200422: valine--tRNA ligase

Reaction: diphosphate (MNXM11) + an L-threonyl-[tRNAVal] (MNXM1563146) + AMP (MNXM728294) = L-threonine (MNXM142) + ATP (MNXM3) + a tRNAVal (MNXM90885)
Not balanced or not checked.
Compounds:
- diphosphate (MNXM11; chebi:33019), HO7P2, charge -3, SMILES [H]OP(=O)([O-])OP(=O)([O-])[O-]
- an L-threonyl-[tRNAVal] (MNXM1563146; metacycM:Thr-tRNAVal), C32H42N12O23P3*, charge -2, SMILES [*]OP(=O)([O-])OC[C@H]1O[C@@H](N2C=CC(N)=NC2=O)[C@H](O)[C@@H]1OP(=O)([O-])OC[C@H]1O[C@@H](N2C=CC(N)=NC2=O)[C@H](O)[C@@H]1OP(=O)([O-])OC[C@H]1O[C@@H](N2C=NC3=C(N)N=CN=C32)[C@H](OC(=O)[C@@H]([NH3+])[C@@H](C)O)[C@@H]1O
- AMP (MNXM728294; chebi:456215), C10H12N5O7P, charge -2, SMILES NC1=NC=NC2=C1N=CN2[C@@H]1O[C@H](COP(=O)([O-])[O-])[C@@H](O)[C@H]1O
- L-threonine (MNXM142; chebi:57926), C4H9NO3, charge 0, SMILES C[C@@H](O)[C@H]([NH3+])C(=O)[O-]
- ATP (MNXM3; chebi:30616), C10H12N5O13P3, charge -4, SMILES NC1=NC=NC2=C1N=CN2[C@@H]1O[C@H](COP(=O)([O-])OP(=O)([O-])OP(=O)([O-])[O-])[C@@H](O)[C@H]1O
- a tRNAVal (MNXM90885; metacycM:VAL-tRNAs), C28H34N11O21P3*, charge -3, SMILES [*]OP(=O)([O-])OC[C@H]1O[C@@H](N2C=CC(N)=NC2=O)[C@H](O)[C@@H]1OP(=O)([O-])OC[C@H]1O[C@@H](N2C=CC(N)=NC2=O)[C@H](O)[C@@H]1OP(=O)([O-])OC[C@H]1O[C@@H](N2C=NC3=C(N)N=CN=C32)[C@H](O)[C@@H]1O
EC numbers: 6.1.1.9 (valine--tRNA ligase)

The same reaction in each source database:
- MetaCyc RXN-23954: a tRNAVal + L-threonine + ATP => an L-threonyl-[tRNAVal] + diphosphate + AMP
